Regulated entity: TBXA2R
Type: protein
Organism: Homo sapiens
Identifier: P21731
Protein name: Thromboxane A2 receptor

Curated causal relations that act on it:
9,11-Methanoepoxy PGH2 (chemical) up-regulates the activity of TBXA2R by chemical activation.
  Evidence (PMID 31160049; Homo sapiens, HEK-293A cell; Ligand-GPCR dataset): Here we systematically quantified ligand-induced interactions between 148 GPCRs and all 11 unique G alpha subunit C-termini. For each receptor, we probed chimeric G alpha subunit activation via a transforming growth factor-alpha (TGF alpha) shedding response in HEK293 cells lacking endogenous Gq/11- and G12/13- signaling.   We defined positive coupling if any member of the subfamily scored LogRAi ≥ -1 and negative coupling if all of the members scored LogRAi < -1 (Figure 3A-B). ROC analysis gives AUC = 0.78 (Figure S4A) when considering high-confidence known coupling data and suggested a threshold of LogRAi ≥ -1.0 for defining true couplings.   The score associated to this interaction has a LogRAi ≥ -1.0.

thromboxane (small molecule) up-regulates the activity of TBXA2R by chemical activation.
  Evidence (PMID 19747485): Thromboxane plays an essential role in hemostasis, regulating platelet aggregation and vessel tone. In humans, it signals through the TPalpha and TPbeta isoforms that are transcriptionally regulated by distinct promoters Prm1 and Prm3, respectively.

EGR1 (Early growth response protein 1) increases the expression of TBXA2R by transcriptional regulation (indirect).
  Evidence (PMID 19747485; Homo sapiens): Collectively, data establish that regulated WT1 followed by sequential Egr1 and Sp1 binding to elements within Prm1 mediate repression and subsequent induction of TPα during differentiation into the megakaryocytic phenotype, shedding significant insights into factors regulating TPα expression therein.

SP1 (Transcription factor Sp1) increases the expression of TBXA2R by transcriptional regulation (indirect).
  Evidence (PMID 19747485; Homo sapiens, HEL cell): Collectively, data establish that regulated WT1 followed by sequential Egr1 and Sp1 binding to elements within Prm1 mediate repression and subsequent induction of TPα during differentiation into the megakaryocytic phenotype, shedding significant insights into factors regulating TPα expression therein.

PRKACA (cAMP-dependent protein kinase catalytic subunit alpha) acts, with unknown effect, on TBXA2R by phosphorylation at Ser331 (STRPRSLsLQPQLTQ).
  Evidence (PMID 12147288; Homo sapiens): Ser-331 was found to be involved in pka-mediated phosphorylation.